Alginate degradation locus of Vibrio pelagius WXL662 (PUL0691)

Experimentally studied polysaccharide utilization locus (dbCAN-PUL).
Substrate: Alginate
Direction: degradation
Organism: Vibrio pelagius WXL662
Genome: NZ_CP090614.1, 182893-204524
Loci: LZI70_00740-LZI70_00795
Evidence: recombinant protein expression, qRT-PCR
PMID: 36409133
CAZyme families: CBM32|PL7_5,PL7|PL7

Genes in order:

LZI70_RS00740, 1-3738 (-): SbcC/MukB-like Walker B domain-containing protein
LZI70_RS00745 (sbcD), 3745-4974 (-): exonuclease subunit SbcD
LZI70_RS00750, 5217-6968 (+): CAZyme, PL7 + PL7
LZI70_RS00755, 7176-8744 (-): CAZyme, CBM32 + PL7_5
LZI70_RS00760, 9129-10985 (-): hypothetical protein
LZI70_RS00765, 11121-11987 (-): transporter, TC 1.B.35.1.3
LZI70_RS00770, 12725-13042 (-): cupin domain-containing protein
LZI70_RS00775, 13264-14043 (-): SDR family NAD(P)-dependent oxidoreductase
LZI70_RS00780, 14275-16134 (+): signal transduction protein, cNMP_binding,CBS,CBS
LZI70_RS00785, 16138-16848 (+): 3'-5' exonuclease
LZI70_RS00790, 17037-18821 (-): transporter, TC 2.A.21.3.12
LZI70_RS00795, 19761-21632 (+): transporter, TC 1.B.52.2.1